Relations of Homo sapiens ZNF180 in Comparative Toxicogenomics Database, through Pathway Commons
This database curates links between chemicals and genes. Its gene-to-gene pairs are inferred by rule, often only because both genes are linked to the same chemical, so the cited papers may not show a direct effect.

ZNF180 is affected by 2,3,7,8-tetrachlorodibenzodioxine [PMID 22574217]; CGP 52608 [PMID 28238834]; N-methyl-4-phenylpyridinium [PMID 24810058]; Selenium [PMID 19244175]; Vitamin E [PMID 19244175]; acrolein [PMID 32699268, 32845096]; alpha-pinene [PMID 32699268]; atrazine [PMID 22378314]; copper(II) sulfate [PMID 19549813]; cyclosporin A [PMID 25562108]; diazinon [PMID 22964155]; formaldehyde [PMID 20655997]; iron dichloride [PMID 35984750]; methylmercury chloride [PMID 28001369]; ozone [PMID 32699268, 32845096]; testosterone [PMID 33359661]; urethane [PMID 28818685]; valproic acid [PMID 28001369, 29154799]; volatile organic compound [PMID 32699268].
ZNF180 is in a complex with RORA.